MNXR191055: Fatty acyl CoA synthase n C140CoA

Reaction: dodecanoyl-CoA (MNXM1092909) + malonyl-CoA (MNXM1106093) + 3 H(+) (MNXM1) + 2 NADPH (MNXM738702) = tetradecanoyl-CoA (MNXM1104283) + CO2 (MNXM13) + 2 NADP(+) (MNXM5) + CoA (MNXM727276) + H2O (WATER)
Mass and charge balanced.
Compounds:
- dodecanoyl-CoA (MNXM1092909; chebi:57375), C33H54N7O17P3S, charge -4, SMILES CCCCCCCCCCCC(=O)SCCNC(=O)CCNC(=O)[C@H](O)C(C)(C)COP(=O)([O-])OP(=O)([O-])OC[C@H]1O[C@@H](N2C=NC3=C2N=CN=C3N)[C@H](O)[C@@H]1OP(=O)([O-])[O-]
- malonyl-CoA (MNXM1106093; chebi:57384), C24H33N7O19P3S, charge -5, SMILES CC(C)(COP(=O)([O-])OP(=O)([O-])OC[C@H]1O[C@@H](N2C=NC3=C2N=CN=C3N)[C@H](O)[C@@H]1OP(=O)([O-])[O-])[C@@H](O)C(=O)NCCC(=O)NCCSC(=O)CC(=O)[O-]
- H(+) (MNXM1; mnx:PROTON), H, charge 1, SMILES [H+]
- NADPH (MNXM738702; chebi:57783), C21H26N7O17P3, charge -4, SMILES NC(=O)C1=CN([C@@H]2O[C@H](COP(=O)([O-])OP(=O)([O-])OC[C@H]3O[C@@H](N4C=NC5=C4N=CN=C5N)[C@H](OP(=O)([O-])[O-])[C@@H]3O)[C@@H](O)[C@H]2O)C=CC1
- tetradecanoyl-CoA (MNXM1104283; chebi:57385), C35H58N7O17P3S, charge -4, SMILES CCCCCCCCCCCCCC(=O)SCCNC(=O)CCNC(=O)[C@H](O)C(C)(C)COP(=O)([O-])OP(=O)([O-])OC[C@H]1O[C@@H](N2C=NC3=C2N=CN=C3N)[C@H](O)[C@@H]1OP(=O)([O-])[O-]
- CO2 (MNXM13; chebi:16526), CO2, charge 0, SMILES O=C=O
- NADP(+) (MNXM5; chebi:58349), C21H25N7O17P3, charge -3, SMILES NC(=O)C1=CC=C[N+]([C@@H]2O[C@H](COP(=O)([O-])OP(=O)([O-])OC[C@H]3O[C@@H](N4C=NC5=C4N=CN=C5N)[C@H](OP(=O)([O-])[O-])[C@@H]3O)[C@@H](O)[C@H]2O)=C1
- CoA (MNXM727276; chebi:57287), C21H32N7O16P3S, charge -4, SMILES CC(C)(COP(=O)([O-])OP(=O)([O-])OC[C@H]1O[C@@H](N2C=NC3=C2N=CN=C3N)[C@H](O)[C@@H]1OP(=O)([O-])[O-])[C@@H](O)C(=O)NCCC(=O)NCCS
- H2O (WATER; mnx:WATER), H2O, charge 0, SMILES [H]O[H]
EC numbers: 2.3.1.86 (fatty-acyl-CoA synthase system)

The same reaction in each source database:
- BiGG FAS140COA (Fatty acyl CoA synthase n C140CoA): CO2 CO2 + Coenzyme A + H2O H2O + 2 Nicotinamide adenine dinucleotide phosphate + Tetradecanoyl-CoA (n-C14:0CoA) = Dodecanoyl-CoA (n-C12:0CoA) + 3 H+ + Malonyl CoA C24H33N7O19P3S + 2 Nicotinamide adenine dinucleotide phosphate - reduced
- ModelSEED rxn09435 (fatty-acyl-CoA synthase (n-C14:0CoA); FAS140COA): 2 NADPH + 3 H+ + Malonyl-CoA + Lauroyl-CoA = H2O + 2 NADP + CoA + CO2 + Myristoyl-CoA
- VMH FAS140COA: 3 h + 2 Nicotinamide adenine dinucleotide phosphate - reduced + Malonyl-CoA + Dodecanoyl-CoA (n-C12:0CoA) => Water + 2 Nicotinamide adenine dinucleotide phosphate + Carbon dioxide + Coenzyme A + Tetradecanoyl-CoA (n-C14:0CoA)
